RBM11 (RNA binding motif protein 11)
Signalling relations curated in SPIKE. Organism: Homo sapiens.

- Interacts with: RHOXF2 (Y2H) [PMID 16189514]; PCBP1 (IP) [PMID 16713569]